Pantothenate and CoA biosynthesis in Arabidopsis thaliana
Subsystem of OptFlux repository model AraGEM, a genome-scale metabolic model of Arabidopsis thaliana. It holds 12 reactions and 7 genes.

- 2 Pyruvate_c → 2-Acetolactate + CO2_c in the cytosol. acetolactate synthase, chloroplast / acetohydroxy-acid synthase (ALS) (EC 2.2.1.6), encoded by CSR1 [AT3G48560].
- 2-Acetolactate + NADPH + H+_c → 2,3-Dihydroxy-3-methylbutanoate + NADP+ in the cytosol. ketol-acid reductoisomerase (EC 1.1.1.86), encoded by AT3G58610.
- 2,3-Dihydroxy-3-methylbutanoate → 3-Methyl-2-oxobutanoic acid + H2O_c in the cytosol. dehydratase family (EC 4.2.1.9), encoded by AT3G23940.
- L-Valine + 2-Oxoglutarate_c ⇌ 3-Methyl-2-oxobutanoic acid + L-Glutamate_c in the cytosol. branched-chain amino acid aminotransferase 1 / branched-chain amino acid transaminase 1 (BCAT1) (EC 2.6.1.6), no gene assigned.
- 5,10-Methylenetetrahydrofolate + 3-Methyl-2-oxobutanoic acid + H2O_c → Tetrahydrofolate + 2-Dehydropantoate in the cytosol. ketopantoate hydroxymethyltransferase family protein (EC 2.1.2.11), no gene assigned.
- 3-Ureidopropionate + H2O_c ⇌ beta-Alanine + CO2_c + NH3_c in the cytosol. beta-ureidopropionase (EC 3.5.1.6), encoded by BETA-UP [AT5G64370].
- ATP_c + (R)-Pantoate + beta-Alanine → AMP_c + Pyrophosphate_c + Pantothenate in the cytosol. pantoate-beta-alanine ligase (EC 6.3.2.1), encoded by PANC [AT5G48840].
- 5,6-Dihydrouracil + H2O_c ⇌ 3-Ureidopropionate in the cytosol. dihydropyrimidinase (EC 3.5.2.2), encoded by PYD2 [AT5G12200].
- NAD+ + H2O_c → AMP_c + Nicotinamide D-ribonucleotide in the cytosol. NAD+ phosphohydrolase (EC 3.1.4.1, 3.6.1.9), no gene assigned.
- ATP_c + Dephospho-CoA → ADP_c + CoA_c in the cytosol. dephospho-CoA kinase family (EC 2.7.1.24), no gene assigned.
- (R)-4'-Phosphopantothenoyl-L-cysteine → Pantetheine 4'-phosphate + CO2_c in the cytosol. halotolerance protein (HAL3A) (EC 4.1.1.36), encoded by HAL3A [AT3G18030].
- 5,6-Dihydrouracil + NADP+ ⇌ Uracil + NADPH + H+_c in the cytosol. 5,6-Dihydrouracil:NADP+ oxidoreductase, no gene assigned.

Genes: CSR1, BETA-UP, AT3G23940, PYD2, PANC, AT3G58610, HAL3A